Organism: Homo sapiens

## Subunits
Ankyrin repeat and SOCS box protein 2 (ASB2, UniProt Q96Q27). Substrate-recognition component of a SCF-like ECS (Elongin-Cullin-SOCS-box protein) E3 ubiquitin-protein ligase complex which mediates the ubiquitination and subsequent proteasomal degradation of target proteins.
Cullin-5 (CUL5, UniProt Q93034). Core component of multiple SCF-like ECS (Elongin-Cullin 2/5-SOCS-box protein) E3 ubiquitin-protein ligase complexes, which mediate the ubiquitination and subsequent proteasomal degradation of target proteins. As a scaffold protein may contribute to catalysis through positioning of the substrate and the ubiquitin- conjugating enzyme. The functional specificity of the E3 ubiquitin-protein ligase complex depends on the variable substrate recognition component. ECS(SOCS1) seems to direct ubiquitination of JAk2. Seems to be involved poteosomal degradation of p53/TP53 stimulated by adenovirus E1B-55 kDa protein. May form a cell surface vasopressin receptor
RING-box protein 2 (RNF7, UniProt Q9UBF6). Probable component of the SCF (SKP1-CUL1-F-box protein) E3 ubiquitin ligase complex which mediates the ubiquitination and subsequent proteasomal degradation of target proteins involved in cell cycle progression, signal transduction and transcription. Through the RING-type zinc finger, seems to recruit the E2 ubiquitination enzyme to the complex and brings it into close proximity to the substrate. Promotes the neddylation of CUL5 via its interaction with UBE2F. May play a role in protecting cells from apoptosis induced by redox agents.
Transcription elongation factor B polypeptide 1 (TCEB1, UniProt Q15369). SIII, also known as elongin, is a general transcription elongation factor that increases the RNA polymerase II transcription elongation past template-encoded arresting sites. Subunit A is transcriptionally active and its transcription activity is strongly enhanced by binding to the dimeric complex of the SIII regulatory subunits B and C (elongin BC complex).
Transcription elongation factor B polypeptide 2 (TCEB2, UniProt Q15370). SIII, also known as elongin, is a general transcription elongation factor that increases the RNA polymerase II transcription elongation past template-encoded arresting sites. Subunit A is transcriptionally active and its transcription activity is strongly enhanced by binding to the dimeric complex of the SIII regulatory subunits B and C (elongin BC complex).

Enzyme or complex: Ubiquitin E3 ligase (ASB2, TCEB1, TCEB2, CUL5, RNF7)